Lanthanum
Mus musculus, Comparative Toxicogenomics Database, MeSH D007811

Lanthanum results in decreased activity of protein:
- Trpc6 (PMID 11179201)

Interactions in context:
- Lanthanum inhibits the reaction [[Carbachol results in increased activity of CHRM1 protein] which results in increased abundance of Calcium] (PMID 18316702)
- Lanthanum inhibits the reaction [IGF2 protein results in increased import of Calcium] (PMID 2442157)
- Lanthanum promotes the reaction [LEP protein results in increased transport of Calcium] (PMID 20107083)

Effects on cell and tissue processes:
- Lanthanum inhibits the reaction [Acetylcholine results in increased store-operated calcium entry], in Neural Stem Cells, Cells, Cultured (PMID 24990931)
- Lanthanum inhibits the reaction [EGF protein results in increased store-operated calcium entry], in Neural Stem Cells, Cells, Cultured (PMID 24990931)
- Lanthanum inhibits the reaction [Muscarine results in increased store-operated calcium entry], in Neural Stem Cells, Cells, Cultured (PMID 24990931)
- Lanthanum inhibits the reaction [[Thapsigargin co-treated with Calcium] results in increased store-operated calcium entry], in Neural Stem Cells, Cells, Cultured (PMID 24990931)
- Lanthanum results in decreased store-operated calcium entry, in Neural Stem Cells, Cells, Cultured (PMID 24990931)
